# BREAKFIELD_PREDICTED_ATH-MIR822

Organism: Arabidopsis thaliana
Source: PlantGSEA

Predicted targets of ath-miR822 according to Breakfield et al., Genome Research 2011.

Predicted targets of ath-miR822 according to Breakfield et al., High-resolution experimental and computational profiling of tissue-specific known and novel miRNAs in Arabidopsis, Genome Research, 2011.

Genes (11):
AT4G13130, AT2G02620, MIR822, AT1G66450, AT5G02330, AT2G13900, AT1G44020, ROS4, AT1G66440, AT2G02630, AT5G02350

Authors: Liming Lai and Xijin Ge
Collection: miRNA
